Automatic matches of the figure's words to Homo sapiens gene names (unchecked): PC, ACAT1, ACAA2, ACAT2, ACAA1

Caption: Glucose-derived carbon can be converted by SCOT into acetoacetate that is exported from the mitochondria to the cytosol and, ultimately, converted into short chain acyl-CoAs in the cytosol (thick arrows). Succinate formed in the SCOT reaction is regenerated by either the GTP or the ATP succinyl-CoA transferase. In the presence of the experimental insulin secretagogue combination of β-hydroxybutyrate and monomethyl succinate, HB-derived carbon can be converted into acetoacetate to supply the same pathways or into acetoacetyl-CoA by SCOT and ultimately into acetyl-CoA for consumption in the citric acid cycle (dashed arrows). Succinate and succinyl-CoA derived from the citric acid cycle and/or from exogenous methyl succinate can feed the SCOT reaction. The pathway involving ATP citrate lyase is also shown. Abbreviations: AACS, acetoacetyl-CoA synthetase; ACAT1 or ACAT2, acetyl-CoA acetyltransferase 1 or 2; ACAA1 or ACCA2, acetyl-CoA acyltransferase 1 or 2.
Paper: Lower Succinyl-CoA:3-ketoacid-CoA Transferase (SCOT) and ATP Citrate Lyase In Pancreatic Islets of A Rat Model of Type 2 Diabetes: Knockdown of SCOT Inhibits Insulin Release In Rat Insulinoma Cells. Noaman M. Hasan, et al. Arch Biochem Biophys. ;499(1-2):62-68. PMC2951839, F1
Pathway figure: Lower Succinyl-CoA:3-ketoacid-CoA Transferase (SCOT) and ATP Citrate Lyase In Pancreatic Islets of A Rat Model of Type 2 Diabetes: Knockdown of SCOT Inhibits Insulin Release In Rat Insulinoma Cells
